Kinetic measurements of one enzymatic reaction
Gallus gallus: lysozyme (EC 3.2.1.17), LYZ (P00698). Source: Isolation, characterization, kinetics, and enzymatic and nonenzymatic microbicidal activities of a novel c-type lysozyme from plasma of Schistocerca gregaria (Orthoptera: Acrididae) (PMID 25972507).
  - forward direction; tissue egg white; rate law Michaelis-Menten; pH 6.2, 37 °C; Km(Peptidoglycan) 0.00052 mg/ml
Schistocerca gregaria: lysozyme (EC 3.2.1.17), H2EQQ0. Source: Isolation, characterization, kinetics, and enzymatic and nonenzymatic microbicidal activities of a novel c-type lysozyme from plasma of Schistocerca gregaria (Orthoptera: Acrididae) (PMID 25972507).
  - forward direction; tissue plasma; rate law Michaelis-Menten; pH 6.2, 37 °C; Km(Peptidoglycan) 0.0005 mg/ml

Reaction: H2O + Peptidoglycan <-> Unknown (SABIO-RK)